PLAU (plasminogen activator, urokinase)
Signalling relations curated in SPIKE. Organism: Homo sapiens.

- Member of: urokinase plasminogen activator (one-chain):uPAR (complex)
- Upstream: MIR193B inhibits (-) PLAU. Luciferase activity assay [Li 2009, PMID 19701247]
- Upstream: MIR23B inhibits (-) PLAU. Luciferase activity assay [Salvi 2009, PMID 19490101]
- Upstream: SERPINE1 inhibits (-) PLAU. Extracted automatically from Kegg XML filespath:hsa04610
- Downstream: PLAU activates (+) PLAUR. Extracted automatically from Kegg XML filespath:hsa04610
- Downstream: PLAU activates (+) PLG. Extracted automatically from Kegg XML filespath:hsa04610
- Interacts with: SERPINB6 (IP) [PMID 16189514]; PLAUR (IP) [PMID 16189514]; LRP2 (IP) [PMID 16713569]; SERPINA5 (IP) [PMID 16189514]; SERPINB2 (IP) [PMID 16189514]; PLAT (IP) [PMID 16189514]